# PRKCH
Organism: Homo sapiens
Identifier: P24723
Protein name: Protein kinase C eta type

Regulation collected from pathway and interaction resources:
1. PRKCH (Protein kinase C eta type) acts on PRKCH [Kinexus, PhosphoSite, iPTMnet; PMID 15964845, 18691976, 16973127]
2. PRKCH (PRKCH upstream open reading frame 2) acts on PRKCH [Kinexus, PhosphoPoint, PhosphoSite, iPTMnet; PMID 15964845, 18691976, 16973127]
3. CREB1 (Cyclic AMP-responsive element-binding protein 1) activates PRKCH [SPIKE; PMID 20864035]
4. PDK1 ([Pyruvate dehydrogenase (acetyl-transferring)] kinase isozyme 1, mitochondrial) acts on PRKCH [Kinexus; PMID 18669648]
5. FOXP3 (Forkhead box protein P3) regulates transcription of PRKCH [HTRIdb; PMID 20554955]
6. HIF1A (Hypoxia-inducible factor 1-alpha) regulates transcription of PRKCH [HTRIdb, PAZAR, ReMap, DoRothEA confidence B; PMID 19828020]
7. STAT6 (Signal transducer and activator of transcription 6) regulates transcription of PRKCH [PAZAR; PMID 21828071]
8. hsa-miR-24-3p targets the mRNA of PRKCH [miRTarBase; PMID 27351203]
9. Small molecules without a cited paper, each acts on PRKCH: 11707110, 5291, 9829523 [CancerDrugsDB]
10. Phosphorylation at Ser28 by PRKCH [PhosphoSite]; PRKCH [PhosphoSite]
11. Phosphorylation at Ser32 by PRKCH [PhosphoSite]; PRKCH [PhosphoSite]
12. Phosphorylation at Thr513 by PDK1 [KEA; PMID 18669648]
13. Phosphorylation at Thr656 by PRKCH [KEA; PMID 18691976]; PRKCH [KEA; PMID 18691976]
14. Phosphorylation at Ser675 by PRKCH [KEA; PMID 15964845]; PRKCH [KEA; PMID 15964845]
15. Binding partners, no direction known: ZBTB8OS [SPIKE; PMID 20936779]

Intercellular roles and location: intracellular, receptor
NetPath pathways: Gastrin; Oncostatin-M (OSM); Wnt